streptothricin hydrolase
EC 3.5.2.19
Class: Hydrolases > Acting on carbon-nitrogen bonds, other than peptide bonds > In cyclic amides
Systematic name: streptothricin-F hydrolase
Also called: sttH (gene name)

Reaction:
- streptothricin-F + H2O = streptothricin-F acid

Reactions in KEGG:
- Streptothricin F + H2O <=> Streptothricin F acid (R09657)

Substrates:
- streptothricin F; H2O

Products:
- streptothricin F acid

Comment:
- The enzyme also catalyses the hydrolysis of streptothricin-D to streptothricin-D acid [1]. The enzyme is responsible for streptothricin resistance in Streptomyces albulus and Streptomyces noursei [1,2].

Orthologs:
- streptothricin hydrolase (sttH, K20816)

History:
- EC 3.5.2.19 created 2011

References:
- Maruyama C and Hamano Y. The biological function of the bacterial isochorismatase-like hydrolase SttH. Biosci Biotechnol Biochem 73:2494-500 (2009) PMID:19897889
- Hamano Y et al. A novel enzyme conferring streptothricin resistance alters the toxicity of streptothricin D from broad-spectrum to bacteria-specific. J Biol Chem 281:16842-8 (2006) PMID:16641084
